# NAGK
Organism: Homo sapiens
Identifier: Q9UJ70
Protein name: N-acetyl-D-glucosamine kinase

Regulation collected from pathway and interaction resources:
1. MYC (Myc proto-oncogene protein) inhibits NAGK [SPIKE; PMID 17093053]
2. STK16 (Serine/threonine-protein kinase 16) acts on NAGK [HPRD, Lit-BM-17, PhosphoPoint; PMID 11741987]
3. Signalling regulators without a cited paper, each acts on NAGK: AURKB, CDK1 [HPRD, PhosphoSite, iPTMnet, phosphoELM]
4. Phosphorylation at Ser76 by CDK1 [PhosphoSite]; AURKB [PhosphoSite]
5. Phosphorylation at Ser122 by CDK1 [HPRD, PhosphoSite, phosphoELM]; AURKB [HPRD, PhosphoSite, phosphoELM]
6. Binding partners, no direction known: CCDC158 [HPRD, SPIKE; PMID 16189514]; CDKN2C [HINT, IntAct; PMID 25910212, 25416956, 31515488]; DACH1 [HPRD, HuRI, SPIKE; PMID 16189514]; LMO1 [HuRI, IntAct; PMID 27107012, 32296183]; LNX1 [HPRD, HuRI, InnateDB, IntAct, SPIKE; PMID 16189514, 29892012, 16713569]; NAGK [HINT, HPRD; PMID 17010375, 16189514]; NTAQ1 [HuRI, IntAct; PMID 27107012, 32296183]; SMAD2 [HPRD, SPIKE; PMID 15231748]; SMAD9 [HPRD, SPIKE; PMID 15231748, 16189514]

Intercellular roles and location: intracellular